Organism: Homo sapiens
Source: MitoCarta3.0 (Rath et al. 2021, PMID:33174596)

Members (102):
- ATP5PF (ATP synthase peripheral stalk subunit F6): (inner membrane)
- MT-CO1 (mitochondrially encoded cytochrome c oxidase I): (inner membrane)
- UQCRH (ubiquinol-cytochrome c reductase hinge protein): (inner membrane)
- UQCRQ (ubiquinol-cytochrome c reductase complex III subunit VII): (inner membrane)
- ATP5MG (ATP synthase membrane subunit g): (inner membrane)
- NDUFA5 (NADH:ubiquinone oxidoreductase subunit A5): (inner membrane)
- SDHC (succinate dehydrogenase complex subunit C): (inner membrane)
- HCCS (holocytochrome c synthase): (intermembrane space)
- NDUFA9 (NADH:ubiquinone oxidoreductase subunit A9): (inner membrane)
- COX6B2 (cytochrome c oxidase subunit 6B2): (inner membrane)
- NDUFA13 (NADH:ubiquinone oxidoreductase subunit A13): (inner membrane)
- MT-CO3 (mitochondrially encoded cytochrome c oxidase III): (inner membrane)
- NDUFA7 (NADH:ubiquinone oxidoreductase subunit A7): (inner membrane)
- COX8C (cytochrome c oxidase subunit 8C): (inner membrane)
- NDUFB7 (NADH:ubiquinone oxidoreductase subunit B7): (inner membrane)
- NDUFS8 (NADH:ubiquinone oxidoreductase core subunit S8): (inner membrane)
- ATP5MC3 (ATP synthase membrane subunit c locus 3): (inner membrane)
- NDUFA12 (NADH:ubiquinone oxidoreductase subunit A12): (inner membrane)
- NDUFB6 (NADH:ubiquinone oxidoreductase subunit B6): (inner membrane)
- NDUFB8 (NADH:ubiquinone oxidoreductase subunit B8): (inner membrane)
- COX7A1 (cytochrome c oxidase subunit 7A1): (inner membrane)
- MT-ND2 (mitochondrially encoded NADH dehydrogenase 2): (inner membrane)
- COX4I1 (cytochrome c oxidase subunit 4I1): (inner membrane)
- ATP5PD (ATP synthase peripheral stalk subunit d): (inner membrane)
- MT-ATP6 (mitochondrially encoded ATP synthase 6): (inner membrane)
- NDUFS5 (NADH:ubiquinone oxidoreductase subunit S5): (inner membrane)
- NDUFS3 (NADH:ubiquinone oxidoreductase core subunit S3): (inner membrane)
- COX6A1 (cytochrome c oxidase subunit 6A1): (inner membrane)
- NDUFB2 (NADH:ubiquinone oxidoreductase subunit B2): (inner membrane)
- ATP5F1A (ATP synthase F1 subunit alpha): (inner membrane)
- SDHB (succinate dehydrogenase complex iron sulfur subunit B): (inner membrane)
- SDHA (succinate dehydrogenase complex flavoprotein subunit A): (inner membrane)
- ATP5F1D (ATP synthase F1 subunit delta): (inner membrane)
- MT-ND3 (mitochondrially encoded NADH dehydrogenase 3): (inner membrane)
- COX7A2 (cytochrome c oxidase subunit 7A2): (inner membrane)
- UQCR11 (ubiquinol-cytochrome c reductase, complex III subunit XI): (inner membrane)
- COX5B (cytochrome c oxidase subunit 5B): (inner membrane)
- COX6B1 (cytochrome c oxidase subunit 6B1): (inner membrane)
- COX7C (cytochrome c oxidase subunit 7C): (inner membrane)
- ATP5MC2 (ATP synthase membrane subunit c locus 2): (inner membrane)
- MT-CYB (mitochondrially encoded cytochrome b): (inner membrane)
- MT-ND1 (mitochondrially encoded NADH dehydrogenase 1): (inner membrane)
- MT-ND4 (mitochondrially encoded NADH dehydrogenase 4): (inner membrane)
- NDUFA11 (NADH:ubiquinone oxidoreductase subunit A11): (inner membrane)
- CYCS (cytochrome c, somatic): (intermembrane space)
- ATP5F1E (ATP synthase F1 subunit epsilon): (inner membrane)
- NDUFB9 (NADH:ubiquinone oxidoreductase subunit B9): (inner membrane)
- MT-ND4L (mitochondrially encoded NADH 4L dehydrogenase): (inner membrane)
- NDUFB1 (NADH:ubiquinone oxidoreductase subunit B1): (inner membrane)
- NDUFS1 (NADH:ubiquinone oxidoreductase core subunit S1): (inner membrane)
- ATP5PO (ATP synthase peripheral stalk subunit OSCP): (inner membrane)
- MT-ND5 (mitochondrially encoded NADH dehydrogenase 5): (inner membrane)
- NDUFB3 (NADH:ubiquinone oxidoreductase subunit B3): (inner membrane)
- COX4I2 (cytochrome c oxidase subunit 4I2): (inner membrane)
- DMAC2L (distal membrane arm assembly component 2 like): (inner membrane)
- MT-ND6 (mitochondrially encoded NADH dehydrogenase 6): (inner membrane)
- NDUFA8 (NADH:ubiquinone oxidoreductase subunit A8): (inner membrane)
- UQCR10 (ubiquinol-cytochrome c reductase, complex III subunit X): (inner membrane)
- ATP5MC1 (ATP synthase membrane subunit c locus 1): (inner membrane)
- NDUFB10 (NADH:ubiquinone oxidoreductase subunit B10): (inner membrane)
- NDUFA3 (NADH:ubiquinone oxidoreductase subunit A3): (inner membrane)
- NDUFC1 (NADH:ubiquinone oxidoreductase subunit C1): (inner membrane)
- COXFA4 (cytochrome c oxidase associated subunit FA4): (inner membrane)
- ATP5F1C (ATP synthase F1 subunit gamma): (inner membrane)
- NDUFA2 (NADH:ubiquinone oxidoreductase subunit A2): (inner membrane)
- NDUFAB1 (NADH:ubiquinone oxidoreductase subunit AB1): (inner membrane)
- NDUFS2 (NADH:ubiquinone oxidoreductase core subunit S2): (inner membrane)
- ATP5MF (ATP synthase membrane subunit f): (inner membrane)
- COX7B2 (cytochrome c oxidase subunit 7B2): (inner membrane)
- ATP5IF1 (ATP synthase inhibitory factor subunit 1): (matrix)
- CYC1 (cytochrome c1): (inner membrane)
- NDUFS4 (NADH:ubiquinone oxidoreductase subunit S4): (inner membrane)
- COX5A (cytochrome c oxidase subunit 5A): (inner membrane)
- ATP5ME (ATP synthase membrane subunit e): (inner membrane)
- NDUFV3 (NADH:ubiquinone oxidoreductase subunit V3): (inner membrane)
- COX8A (cytochrome c oxidase subunit 8A): (inner membrane)
- UQCRFS1 (ubiquinol-cytochrome c reductase, Rieske iron-sulfur polypeptide 1): (inner membrane)
- NDUFS7 (NADH:ubiquinone oxidoreductase core subunit S7): (inner membrane)
- NDUFV2 (NADH:ubiquinone oxidoreductase core subunit V2): (inner membrane)
- COX7B (cytochrome c oxidase subunit 7B): (inner membrane)
- COX7A2L (cytochrome c oxidase subunit 7A2 like): (inner membrane)
- ATP5MJ (ATP synthase membrane subunit j): (inner membrane)
- NDUFS6 (NADH:ubiquinone oxidoreductase subunit S6): (inner membrane)
- UQCRC1 (ubiquinol-cytochrome c reductase core protein 1): (inner membrane)
- COX6C (cytochrome c oxidase subunit 6C): (inner membrane)
- NDUFB4 (NADH:ubiquinone oxidoreductase subunit B4): (inner membrane)
- SDHD (succinate dehydrogenase complex subunit D): (inner membrane)
- NDUFV1 (NADH:ubiquinone oxidoreductase core subunit V1): (inner membrane)
- NDUFB11 (NADH:ubiquinone oxidoreductase subunit B11): (inner membrane)
- NDUFC2 (NADH:ubiquinone oxidoreductase subunit C2): (inner membrane)
- NDUFA10 (NADH:ubiquinone oxidoreductase subunit A10): (inner membrane)
- ATP5MK (ATP synthase membrane subunit k): (inner membrane)
- NDUFA1 (NADH:ubiquinone oxidoreductase subunit A1): (inner membrane)
- UQCRC2 (ubiquinol-cytochrome c reductase core protein 2): (inner membrane)
- UQCRB (ubiquinol-cytochrome c reductase binding protein): (inner membrane)
- MT-CO2 (mitochondrially encoded cytochrome c oxidase II): (inner membrane)
- ATP5PB (ATP synthase peripheral stalk-membrane subunit b): (inner membrane)
- ATP5F1B (ATP synthase F1 subunit beta): (inner membrane)
- NDUFB5 (NADH:ubiquinone oxidoreductase subunit B5): (inner membrane)
- NDUFA6 (NADH:ubiquinone oxidoreductase subunit A6): (inner membrane)
- COX6A2 (cytochrome c oxidase subunit 6A2): (inner membrane)
- MT-ATP8 (mitochondrially encoded ATP synthase 8): (inner membrane)

Mitochondrial pathway: OXPHOS subunits
Parent terms: is a OXPHOS
